Kinetic measurements of one enzymatic reaction
Bacillus subtilis: serine-type D-Ala-D-Ala carboxypeptidase (EC 3.4.16.4), dacC (P39844). Source: Purification and characterization of PBP4a, a new low-molecular-weight penicillin-binding protein from Bacillus subtilis (PMID 11160090).
  - forward direction; recombinant; pH 7.5, 30 °C; Km(Benzoyl-Gly-thioglycolate) 0.00047 M, kcat/Km(Benzoyl-Gly-thioglycolate) 4300 M^-1 s^-1, kcat 2 s^-1

Reaction: H2O + Benzoyl-Gly-thioglycolate <-> Hippurate + Thioglycolate (SABIO-RK)
MetaNetX Reaction: MNXR141599